Pathway figure: Specific mechanisms by which exercise corrects myocardial angiogenesis in HF
Paper: Reprogramming heart failure: physiological orchestration and mechanistic decoding of exercise benefits. Longfei  Xu, et al. BMC Cardiovasc Disord. 2026;26(NA). PMC12821964, F2
Possible Homo sapiens genes, matched automatically to the figure's text: FGF21, BDNF, FSTL1, CHI3L1, FGFR1, DIP2A, HSF1, SPRED1, SMAD2, SMAD3

Caption: Specific mechanisms by which exercise corrects myocardial angiogenesis in HF. Exercise training promotes the release of mediators such as FSTL1 and CHI3L1 through inter-organ dialogue between the heart and skeletal muscle. This activates signalling pathways including PI3K/Akt, collectively inducing the upregulation of vascular endothelial growth factors. Consequently, myocardial perfusion is enhanced, haemodynamics are improved, and cardiac dysfunction is reversed, thereby achieving active compensation for myocardial ischaemia
